Tolazoline
Mammalia, Comparative Toxicogenomics Database, MeSH D014043

Tolazoline results in increased activity of protein:
- PPARA (PMID 18812576)
